MIR1305 (Homo sapiens): relations recorded in Comparative Toxicogenomics Database

MIR1305 is affected by 17beta-estradiol [PMID 36828454]; arecoline [PMID 21750350]; biphenyl-4-amine [PMID 24857880]; chromium(6+) [PMID 35101437]; paclitaxel [PMID 35134991].